MNXR145892: 1-alkyl-2-acetylglycerophosphocholine esterase

Reaction: acetate (MNXM26) + a 1-alkyl-2-lyso-sn-glycero-3-phosphocholine (MNXM727574) = a 2-acetyl-1-alkyl-sn-glycero-3-phosphocholine (MNXM732193) + H2O (WATER)
Not balanced or not checked.
EC numbers: 3.1.1.47 (1-alkyl-2-acetylglycerophosphocholine esterase)

The same reaction in each source database:
- MetaCyc 3.1.1.47-RXN: H2O + a 2-acetyl-1-alkyl-sn-glycero-3-phosphocholine => acetate + a 1-alkyl-2-lyso-sn-glycero-3-phosphocholine + H+
